EC 1.6.5.2: NAD(P)H dehydrogenase (quinone) (BRENDA) (part 6 of 10)

Protein in Rattus norvegicus: studied in [Skelly 1989, Sharkis 1989, Märki 1960, Rase 1976, Prestera 1992, Deng 1991, Prochaska 1988, Lind 1990, Wallin 1979, Chen 1994, Li 1995, Chen 1995a, Chen 1995b, Jaiswal 2000, Anusevicius 2002, Nemeikaite-Ceniene 2003, Stiborova 2003, Gustafson 2003, Miseviciene 2006, Fuentes 2007, Diaz-Veliz 2008, Colucci 2008, Lim 2008, Bianchet 2008, Nivinskas 2007]; studied in [Stiborova” 2013]; isoforms II, III, IV, V, VI and VII in liver [Segura-Aguilar 1992]; 3 to 4fold induction by 3-methylcholanthrene [Fasco 1982]; male Wistar rats; male, Wistar [Casalino 2007]; Sprague Dawley and August Copenhagen x Irish strains [Augustine 2008]; female Sprague-Dawley rats [Munday 2008]; male Wistar rats [Stiborova 2008]; Nqo1 (P05982) [Bafana 2008, Gray 2016]
Natural substrates and products in Rattus norvegicus: quinone + NAD(P)H -> hydroquinone + NAD(P)+ (protection of cells against damage by reactive oxygen species generated during oxidative cycling of quinones and semiquinone radicals) [Fasco 1982]; plays one of the main roles in the bioactivation of quinoidal drugs [Anusevicius 2002]; the main cytotoxicity mechanism of antitumour aziridinyl-benzoquinones is their two-electron reduction to alkylating products by NAD(P)H:quinone oxidoreductase. In addition to the activation of NQO1 the oxidative stress, presumably initiated by single-electron enzymatic reduction, plays an important role in the cytotoxicity of aziridinyl-substituted quinones [Nemeikaite-Ceniene 2003]; the enzyme is involved in the metabolic activation of carcinogenic aristolochic acid [Stiborova 2003]; NADH + H+ + 2-methyl-1,4-naphthoquinone -> NAD+ + 2-methyl-1,4-naphthoquinol [Stiborova” 2013]; NADPH + H+ + 2-methyl-1,4-naphthoquinone -> NADP+ + 2-methyl-1,4-naphthoquinol [Stiborova” 2013]
Substrates and products in Rattus norvegicus: 2-methyl-1,4-naphthoquinone + NAD(P)H -> 2-methyl-1,4-naphthoquinol + NAD(P)+ (artificial acceptor, trivial name menadione) [Märki 1960, Segura-Aguilar 1992, Fasco 1982, Lind 1990]; NAD(P)H + H+ + oxidized 2,6-dichlorophenolindophenol -> NAD(P)+ + reduced 2,6-dichlorophenolindophenol [Märki 1960, Fasco 1982, Lind 1990, Lim 2008]; 2-methyl-3-phytyl-1,4-naphthoquinone + NAD(P)H -> 2-methyl-3-phytyl-1,4-naphthohydroquinone + NAD(P)+ (trivial name vitamin K1) [Segura-Aguilar 1992, Fasco 1982]; benzo[a]pyrene 3,6-quinone + NAD(P)H -> benzo[a]pyrene 3,6-quinol [Segura-Aguilar 1992]; cyclized-dopamine o-quinone + NAD(P)H -> cyclized-dopamine o-hydroquinone + NADP+ [Segura-Aguilar 1992]; menadione + reduced nicotinamide 2-azidoadenine dinucleotide -> reduced menadione + oxidized nicotinamide 2-azidoadenine dinucleotide [Deng 1991]; menadione + reduced nicotinamide 8-azidoadenine dinucleotide -> reduced menadione + oxidized nicotinamide 8-azidoadenine dinucleotide [Deng 1991]; oxidized 2,6-dichlorophenolindophenol + NADH + H+ <=> reduced 2,6-dichlorophenolindophenol + NAD+ [Fasco 1982]; 2-methyl-1,4-naphthoquinone + NAD(P)H -> 2-methyl-1,4-naphthoquinol + NAD(P)+ [Chen 1995a]; 5-(1-aziridinyl)-3-(hydroxymethyl)-2-(3-hydroxy-1-propenyl)-1-methyl-1H-indole-4,7-dione + NAD(P)H -> 5-(1-aziridinyl)-3-(hydroxymethyl)-2-(3-hydroxy-1-propenyl)-1-methyl-1H-indole-4,7-diol + NAD(P)+ [Chen 1995a]; 5-(aziridin-1-yl)-2,4-dinitrobenzamide + NAD(P)H -> 5-(aziridin-1-yl)-4-hydroxylamino-2-nitrobenzamide + NAD(P)+ [Chen 1995a]; 5-(aziridin-1-yl)-2,4-dinitrobenzamide + reduced dihydronicotineamide riboside -> 5-(aziridin-1-yl)-4-hydroxylamino-2-nitrobenzamide + oxidized dihydronicotineamide riboside [Chen 1995a]; 2-methyl-1,4-naphthoquinone + NAD(P)H -> 2-methyl-1,4-naphthoquinol + NAD(P)+ (microsomal enzyme) [Jaiswal 2000]; NAD(P)H + H+ + oxidized 2,6-dichlorophenolindophenol -> NAD(P)+ + reduced 2,6-dichlorophenolindophenol (microsomal enzyme) [Jaiswal 2000]; 1,4-benzoquinone + NADPH -> 1,4-benzosemiquinone + NADP+ [Anusevicius 2002]; 1,4-naphthoquinone + NADPH + H+ -> 1,4-naphthoquinol + NADP+ [Anusevicius 2002, Nemeikaite-Ceniene 2003]; 1,8-dihydroxy-9,10-anthraquinone + NADPH -> 1,8-dihydroxy-9,10-anthraquinol + NADP+ [Anusevicius 2002, Nemeikaite-Ceniene 2003]; 1-hydroxy-9,10-anthraquinone + NADPH -> 1-hydroxy-9,10-anthraquinol + NADP+ [Anusevicius 2002]; 2,3-diglutathionyl-1,4-naphthoquinone + NADPH -> 2,3-diglutathionyl-1,4-naphthoquinol + NADP+ [Anusevicius 2002]
Substrates and products in Rattus norvegicus: 2,5-diaziridinyl-1,4-benzoquinone + NADPH -> 2,5-diaziridinyl-1,4-benzoquinol + NADP+ [Anusevicius 2002, Nemeikaite-Ceniene 2003]; 2,5-dihydroxy-1,4-naphthoquinone + NADPH -> 2,5-dihydroxy-1,4-naphthoquinol + NADP+ [Anusevicius 2002]; 2,5-dimethyl-1,4-benzoquinone + NADPH -> 2,5-dimethyl-1,4-benzoquinol + NADP+ [Anusevicius 2002]; 2,5-dimethyl-3,6-diaziridinyl-1,4-benzoquinone + NADPH -> 2,5-dimethyl-3,6-diaziridinyl-1,4-benzoquinol + NADP+ [Anusevicius 2002, Nemeikaite-Ceniene 2003]; 2,6-dimethyl-1,4-benzoquinone + NADPH -> 2,6-dimethyl-1,4-benzoquinol + NADP+ [Anusevicius 2002]; 2-hydroxy-1,4-naphthoquinone + NADPH -> 2-hydroxy-1,4-naphthoquinol + NADP+ [Anusevicius 2002, Nemeikaite-Ceniene 2003]; 2-methyl-1,4-benzoquinone + NADPH -> 2-methyl-1,4-benzoquinol + NADP+ [Anusevicius 2002, Nemeikaite-Ceniene 2003]; 2-methyl-1,4-naphthoquinone + NADPH -> 2-methyl-1,4-naphthoquinol + NADp+ [Anusevicius 2002, Nemeikaite-Ceniene 2003, Stiborova 2003]; 2-methyl-3-glutathionyl-5-hydroxy-1,4-naphthoquinone + NADPH -> 2-methyl-3-glutathionyl-5-hydroxy-1,4-naphthoquinol + NADP+ [Anusevicius 2002]; 2-methyl-3-hydroxy-1,4-naphthoquinone + NADPH -> 2-methyl-3-hydroxy-1,4-naphthoquinol + NADP+ [Anusevicius 2002]; 2-methyl-5-hydroxy-1,4-naphthoquinone + NADPH -> 2-methyl-5-hydroxy-1,4-naphthoquinol + NADP+ [Anusevicius 2002, Nemeikaite-Ceniene 2003]; 5,8-dihydroxy-1,4-naphthoquinone + NADPH -> 5,8-dihydroxy-1,4-naphthoquinol + NADP+ [Anusevicius 2002, Nemeikaite-Ceniene 2003]; 5-hydroxy-1,4-naphthoquinone + NADPH -> 5-hydroxy-1,4-naphthosemiquinone + NADP+ [Anusevicius 2002, Nemeikaite-Ceniene 2003]; 9,10-anthraquinone-2,6-disulfonate + NADPH -> ? + NADP+ [Anusevicius 2002]; 9,10-anthraquinone-2-sulfonate + NADPH -> ? + NADP+ [Anusevicius 2002]; 9,10-phenanthrene quinone + NADPH -> 9,10-phenanthrene quinol + NADP+ [Anusevicius 2002, Nemeikaite-Ceniene 2003]; mitomycin C + NADPH -> ? + NADP+ [Anusevicius 2002]; riboflavin + NADPH -> ? + NADP+ [Anusevicius 2002]; tetramethyl-1,4-benzoquinone + NADPH -> tetramethyl-1,4-benzoquinol + NADP+ [Anusevicius 2002, Nemeikaite-Ceniene 2003]; 1,4-naphthoquinone + NADPH + H+ -> 1,4-naphthosemiquinone + NADP+ [Nemeikaite-Ceniene 2003]; 2,5-bis(ethylamine)-3,6-diaziridinyl-1,4-benzoquinone + NADPH -> 2,5-bis(ethylamine)-3,6-diaziridinyl-1,4-benzoquinol + NADP+ [Nemeikaite-Ceniene 2003]; 2,5-diaziridinyl-3-(hydroxymethyl)-6-methyl-1,4-benzoquinone + NADPH -> 2,5-diaziridinyl-3-(hydroxymethyl)-6-methyl-1,4-benzoquinol + NADP+ [Nemeikaite-Ceniene 2003]
Substrates and products in Rattus norvegicus: 2,5-dimethyl-1,4-naphthoquinone + NADPH -> 2,5-dimethyl-1,4-naphthoquinol + NADP+ [Nemeikaite-Ceniene 2003]; 2-methyl-5-aziridinyl-1,4-benzoquinone + NADPH -> 2-methyl-5-aziridinyl-1,4-benzoquinol + NADP+ [Nemeikaite-Ceniene 2003]; 2-methyl-1,4-naphthoquinone + NADH -> 2-methyl-1,4-naphthoquinol + NAD+ [Stiborova 2003]; 1-hydroxy-2-[2-(nitrooxy)ethyl]-1-oxo-2-(2,4,6-trinitro-3-(nitro[2-(nitrooxy)ethyl]amino)phenyl)diazanium + NAD(P)H + H+ -> reduced 1-hydroxy-2-[2-(nitrooxy)ethyl]-1-oxo-2-(2,4,6-trinitro-3-(nitro[2-(nitrooxy)ethyl]amino)phenyl)diazanium + NAD(P)+ (product: ratio kcat to Km value is 52000 per M and s) [Miseviciene 2006]; 2,4,6-trinitrotoluene + NAD(P)H + -> reduced 2,4,6-trinitrotoluene + NAD(P)+ (product: ratio kcat to Km value is 670 per M and s) [Miseviciene 2006]; 2-[nitro(2,4,6-trinitrophenyl)amino]ethyl nitrate + NAD(P)H + -> reduced 2-[nitro(2,4,6-trinitrophenyl)amino]ethyl nitrate + NAD(P)+ (product: ratio kcat to Km value is 570000 per M and s) [Miseviciene 2006]; 4,5,6,7-tetranitro-1,3-dihydro-2H-benzimidazol-2-one + NAD(P)H + -> reduced 4,5,6,7-tetranitro-1,3-dihydro-2H-benzimidazol-2-one + NAD(P)+ (product: ratio kcat to Km value is 5000000 per M and s) [Miseviciene 2006]; 4,5,6-trinitro-1,3-dihydro-2H-benzimidazol-2-one + NAD(P)H + -> reduced 4,5,6-trinitro-1,3-dihydro-2H-benzimidazol-2-one + NAD(P)+ (product: ratio kcat to Km value is 26000 per M and s) [Miseviciene 2006]; ethyl 5-aziridin-1-yl-2,4-dinitrobenzoate + NAD(P)H + -> reduced ethyl 5-aziridin-1-yl-2,4-dinitrobenzoate + NAD(P)+ (product: ratio kcat to Km value is 20000 per M and s) [Miseviciene 2006]; hydroxy(oxo)(3,6,8-trinitro-9H-carbazol-1-yl)ammonium + NAD(P)H + -> reduced 2-[nitro(2,4,6-trinitrophenyl)amino]ethyl nitrate + NAD(P)+ (product: ratio kcat to Km value is 500000 per M and s) [Miseviciene 2006]; N-methyl-N,2,4,6-tetranitroaniline + NAD(P)H + -> reduced N-methyl-N,2,4,6-tetranitroaniline + NAD(P)+ (product: ratio kcat to Km value is 260000 per M and s) [Miseviciene 2006]; N-methyl-N,2,4-trinitroaniline + NAD(P)H + -> reduced N-methyl-N,2,4-trinitroaniline + NAD(P)+ (product: ratio kcat to Km value is 52000 per M and s) [Miseviciene 2006]; nitracrine + NAD(P)H + -> reduced nitracrine + NAD(P)+ (product: i.e. N,N-dimethyl-N'-(1-nitro-9,10-dihydroacridin-9-yl)propane-1,3-diamine, ratio kcat to Km value is 1800 per M and s) [Miseviciene 2006]; menadione + NADH -> reduced menadione + NAD+ [Casalino 2007, Fuentes 2007, Munday 2008]
Substrates and products in Rattus norvegicus: NADPH + H+ + quinone -> NADP+ + ? (TNF alpha and LPS induce Nqo1 mRNA expression) [Casalino 2007]; NADPH + H+ + oxidized 2,6-dichlorophenolindophenol -> NADP+ + reduced 2,6-dichlorophenolindophenol [Augustine 2008]; alpha-tocopherolquinone + NAD(P)H -> reduced alpha-tocopherolquinone + NAD(P)+ [Colucci 2008]; naphthoquinone-based vitamin (vitamin K1) is not a substrate for purified rat NQO1 [Colucci 2008]; ubiquinone + NAD(P)H -> reduced ubiquinone + NAD(P)+ [Colucci 2008]; menadione + NADPH -> reduced menadione + NADP+ [Stiborova 2008, Nivinskas 2007]; chromate(VI) + H2O -> chromate(III) + H2O2 (extremely poor substrate) [Nivinskas 2007]
Cofactors in Rattus norvegicus: FAD (enzyme contains FAD) [Märki 1960, Rase 1976, Prochaska 1988]; FAD (contains 1 mol of FAD per mol of enzyme) [Märki 1960, Rase 1976]; NADH [Märki 1960, Fasco 1982, Stiborova 2003, Bianchet 2008, Bafana 2008, Stiborova” 2013]; NADPH [Märki 1960, Fasco 1982, Anusevicius 2002, Nemeikaite-Ceniene 2003, Stiborova 2003, Stiborova 2008, Bianchet 2008, Bafana 2008, Stiborova” 2013]; FAD (required) [Fasco 1982]; FAD [Chen 1994, Colucci 2008, Bianchet 2008, Bafana 2008]; NADP+ [Colucci 2008]; NADH (in pancreatic beta-cells, NQR1 primarily utilizes NADH) [Gray 2016]
Metals and ions in Rattus norvegicus: Cd2+ (strongly stimulates NQO1 in the liver of intoxicated rats) [Casalino 2007]; Mn2+ (strongly stimulates NQO1 in the liver of intoxicated rats) [Casalino 2007]
Activators (+) in Rattus norvegicus: butylated hydroxyanisole (inducer) [Augustine 2008]; oltipraz (inducer) [Augustine 2008]; alpha-methylbenzyl isothiocyanate (in vivo, the organ most susceptible to the inductive activity of the isothiocyanates is the urinary bladder, with alpha-methylbenzyl isothiocyanate and cyclohexylmethyl isothiocyanate being the most effective. Inductive activity in the bladder in vivo does not correlate with that in bladder cells in vitro) [Munday 2008]; cyclohexylmethyl isothiocyanate (in vivo, the organ most susceptible to the inductive activity of the isothiocyanates is the urinary bladder, with alpha-methylbenzyl isothiocyanate and cyclohexylmethyl isothiocyanate being the most effective. Inductive activity in the bladder in vivo does not correlate with that in bladder cells in vitro) [Munday 2008]; bromocriptine (significantly upregulates expression and activity (911% of untreated control) of NQO1, attenuates increase in protein-bound quinone in H2O2-treated PC12 cells, and protects PC12 cells against oxidative damage. Bromocriptine increases the expression and nuclear translocation of a basic leucine zipper transcription factor Nrf2, involved in the regulation of the enzyme) [Lim 2008]; 3-nitrobenzanthrone (increases protein level and enzymatic activity of NQO1. Up to a 2.5fold increase in NQO1 activity with menadione as substrate in tissues of rats treated with 3-nitrobenzanthrone) [Stiborova 2008]; is elevated in many tumors [Bianchet 2008]; desferrioxamine (stimulates the NADPH:chromate reductase reaction of NQO1) [Nivinskas 2007]
Inhibitors (-) in Rattus norvegicus: 3,3'-methylene-bis(4-hydroxycoumarin) [Märki 1960, Rase 1976, Prochaska 1988, Chen 1994, Chen 1995a]; 2-Pivaloyl-1,3-indanedione [Rase 1976]; 1,4-diaminoanthraquinone-2-sulfonic acid [Prestera 1992]; 1-amino-4-[(3-carboxyphenyl)amino]-anthraquinone-2-sulfonic acid [Prestera 1992]; 1-amino-4-[(4-amino-3-sulfophenyl)amino]-anthraquinone-2-sulfonic acid [Prestera 1992]; 1-aminoanthraquinone [Prestera 1992]; 1-aminoanthraquinone-2-carboxylic acid [Prestera 1992]; acid blue 25 [Prestera 1992]; anthraquinone [Prestera 1992]; anthraquinone-2-carboxylic acid [Prestera 1992]; anthraquinone-2-sulfonic acid [Prestera 1992]; bromaminic acid [Prestera 1992]; Cibacron blue (and related anthraquinone dyes) [Prestera 1992]; Procion blue M-3GS [Prestera 1992]; (A)-2-Azido-NAD+ (photodependent inhibition) [Deng 1991]; (A)-8-azido-NAD+ (photodependent inhibition) [Deng 1991]; Cibacron blue [Prochaska 1988]; 3,3'-methylene-bis(4-hydroxycoumarin) (competitive vs. NADH, uncompetitive vs. vitamin K1) [Fasco 1982]; 5,5'-dithiobis(2-nitrobenzoic acid) (1 mM, 67% inhibition, 10 mM, complete inhibition) [Wallin 1979]; HgCl2 (0.2 mM, 94% inhibition) [Wallin 1979]; 5,7-dihydroxyflavone (0.009 mM, approx. 80% inhibition) [Chen 1994]; 5,7-dihydroxyflavone [Chen 1995a]; 5,7-dihydroxyflavone (0.00018 mM, 50% inhibition) [Chen 1995b]; 5-hydroxy-7-bromoacetylflavone (0.00018 mM, 50% inhibition, irreversible, useful as affinity label) [Chen 1995b]; 7,8-dibromoacetylflavone (0.00003 mM, 50% inhibition) [Chen 1995b]; 7-bromoacetylflavone (time-dependent inactivation within 30 s, 0.00074 mM, 50% inhibition) [Chen 1995b]; 7-hydroxylflavone (competitive inhibition, 0.00074 mM, 50% inhibition) [Chen 1995b]; microsomal enzyme: not inhibited by dicoumarol, lapachol and p-chloromercuribenzoate [Jaiswal 2000]; dicoumarol [Nemeikaite-Ceniene 2003, Diaz-Veliz 2008, Stiborova 2008, Bianchet 2008]; mitomycin C (mechanism-based inhibitor, in a pH-dependent manner) [Gustafson 2003]; 1-hydroxy-2-[2-(nitrooxy)ethyl]-1-oxo-2-(2,4,6-trinitro-3-(nitro[2-(nitrooxy)ethyl]amino)phenyl)diazanium (competitive) [Miseviciene 2006]; 2,4,6-trinitrotoluene (competitive) [Miseviciene 2006]; 2-[nitro(2,4,6-trinitrophenyl)amino]ethyl nitrate (competitive) [Miseviciene 2006]; 4,5,6,7-tetranitro-1,3-dihydro-2H-benzimidazol-2-one (competitive) [Miseviciene 2006]; 4,5,6-trinitro-1,3-dihydro-2H-benzimidazol-2-one (competitive) [Miseviciene 2006]; ethyl 5-aziridin-1-yl-2,4-dinitrobenzoate (competitive) [Miseviciene 2006]
Inhibitors (-) in Rattus norvegicus: hydroxy(oxo)(3,6,8-trinitro-9H-carbazol-1-yl)ammonium (competitive) [Miseviciene 2006]; N-methyl-N,2,4,6-tetranitroaniline (competitive) [Miseviciene 2006]; N-methyl-N,2,4-trinitroaniline (competitive) [Miseviciene 2006]; nitracrine (competitive) [Miseviciene 2006]; dicoumarol (lack of effect of inhibition of DT-diaphorase by dicoumarol, when the cells are incubated with dopamine and reserpine. Significant cell death only when RCSN-3 cells are incubated with reserpine and dopamine together with the DT-diaphorase inhibitor dicoumarol) [Fuentes 2007]; reserpine (competitive inhibitor of DT-diaphorase) [Fuentes 2007]; dicoumarol (in the presence of 0.050 mM of dicoumarol, the protective effect of bromocriptine against H2O2 is completely abolished) [Lim 2008]; SOD (inhibits the NADPH:chromate reductase reaction of NQO1) [Nivinskas 2007]
Ki in Rattus norvegicus: 0.0000062 mM for Cibacron blue [Prestera 1992]; 0.000022 mM for acid blue 25 [Prestera 1992]; 0.000028 mM for Procion blue M-3GS [Prestera 1992]; 0.00005 mM for 1,amino-4-[(4-amino-3-sulfophenyl)amino]-anthraquinone-2-sulfonic acid [Prestera 1992]; 0.000077 mM for 1-amino-4-[(3-carboxyphenyl)amino]-anthraquinone-2-sulfonic acid [Prestera 1992]; 0.00011 mM for 1-aminoanthraquinone-2-carboxylic acid [Prestera 1992]; 0.00012 mM for bromaminic acid [Prestera 1992]; 0.00046 mM for 1-aminoanthraquinone-2-carboxylic acid [Prestera 1992]; 0.00046 mM for 1,4-diaminoanthraquinone-2-sulfonic acid [Prestera 1992]; 0.0013 mM for anthraquinone-2-carboxylic acid [Prestera 1992]; 0.0015 mM for 1-aminoanthraquinone [Prestera 1992]; 0.0036 mM for anthraquinone-2-sulfonic acid [Prestera 1992]; 0.05 mM for anthraquinone [Prestera 1992]; 0.00017 mM for Cibacron blue (competitive vs. NADH) [Prochaska 1988]; 0.00054 mM for Cibacron blue (noncompetitive vs. menadione) [Prochaska 1988]; 0.08 mM for 5,7-dihydroxyflavone [Chen 1995a]; 0.0254 mM for mitomycin C [Gustafson 2003]; 0.0031 mM for hydroxy(oxo)(3,6,8-trinitro-9H-carbazol-1-yl)ammonium (pH 7.0, 25°C) [Miseviciene 2006]; 0.01 mM for 4,5,6,7-tetranitro-1,3-dihydro-2H-benzimidazol-2-one (pH 7.0, 25°C) [Miseviciene 2006]; 0.017 mM for 4,5,6-trinitro-1,3-dihydro-2H-benzimidazol-2-one (pH 7.0, 25°C) [Miseviciene 2006]; 0.04 mM for nitracrine (pH 7.0, 25°C) [Miseviciene 2006]; 0.04 mM for N-methyl-N,2,4,6-tetranitroaniline (pH 7.0, 25°C) [Miseviciene 2006]; 0.05 mM for ethyl 5-aziridin-1-yl-2,4-dinitrobenzoate (pH 7.0, 25°C) [Miseviciene 2006]; 0.06 mM for N-methyl-N,2,4-trinitroaniline (pH 7.0, 25°C) [Miseviciene 2006]; 0.08 mM for 2,4,6-trinitrotoluene (pH 7.0, 25°C) [Miseviciene 2006]; 0.095 mM for 1-hydroxy-2-[2-(nitrooxy)ethyl]-1-oxo-2-(2,4,6-trinitro-3-(nitro[2-(nitrooxy)ethyl]amino)phenyl)diazanium (pH 7.0, 25°C) [Miseviciene 2006]; 0.024 mM for reserpine [Fuentes 2007]
KM in Rattus norvegicus: 0.0062 mM for NADH [Deng 1991]; 0.0143 mM for reduced nicotinamide 2-azidoadenine dinucleotide [Deng 1991]; 0.0185 mM for reduced nicotinamide 8-azidoadenine dinucleotide [Deng 1991]; 0.002 mM for menadione [Fasco 1982]; 0.0175 mM for NADH [Fasco 1982]; 0.0233 mM for oxidized 2,6-dichlorophenolindophenol [Fasco 1982]; 0.0305 mM for NADH (in the presence of 0.026 mM dicoumarol) [Fasco 1982]; 0.0641 mM for vitamin K1 [Fasco 1982]; 0.045 mM for NADH [Lind 1990]; 0.085 mM for NADPH [Lind 1990]; 0.074 mM for NADH [Wallin 1979]; 0.0026 mM for menadione [Chen 1994]; 0.12 mM for NADPH [Chen 1994]; 0.19 mM for NADH [Chen 1994]; 0.027 mM for 5-(1-aziridinyl)-3-(hydroxymethyl)-2-(3-hydroxy-1-propenyl)-1-methyl-1H-indole-4,7-dione [Chen 1995a]; 0.11 mM for NADH [Chen 1995a]; 0.84 mM for 5-(aziridin-1-yl)-4-hydroxylamino-2-benzamide [Chen 1995a]
kcat in Rattus norvegicus: 91 s-1 for reduced nicotinamide 8-azidoadenine dinucleotide [Deng 1991]; 167 s-1 for reduced nicotinamide 2-azidoadenine dinucleotide [Deng 1991]; 192 s-1 for NADH [Deng 1991]; 2.3 s-1 for 9,10-anthraquinone-2,6-disulfonate (pH 7.0) [Anusevicius 2002]; 4.4 s-1 for 2,3-diglutathionyl-1,4-naphthoquinone (pH 7.0) [Anusevicius 2002]; 26.3 s-1 for 2-methyl-3-glutathionyl-5-hydroxy-1,4-naphthoquinone (pH 7.0) [Anusevicius 2002]; 52 s-1 for 9,10-phenanthrene quinone (pH 7.0) [Anusevicius 2002]; 71 s-1 for 5,8-Dihydroxy-1,4-naphthoquinone (pH 7.0) [Anusevicius 2002]; 222 s-1 for 2,5-dimethyl-3,6-diaziridinyl-1,4-benzoquinone (pH 7.0) [Anusevicius 2002]; 242 s-1 for 5-hydroxy-1,4-naphthoquinone (pH 7.0) [Anusevicius 2002]; 287 s-1 for 2-methyl-1,4-benzoquinone (pH 7.0) [Anusevicius 2002]; 380 s-1 for 2-methyl-1,4-naphthoquinone (pH 7.0) [Anusevicius 2002]; 431 s-1 for 1,4-Naphthoquinone (pH 7.0) [Anusevicius 2002]; 500 s-1 for 2-methyl-5-hydroxy-1,4-naphthoquinone (pH 7.0) [Anusevicius 2002]; 500 s-1 for 2,5-dimethyl-1,4-benzoquinone (pH 7.0) [Anusevicius 2002]; 625 s-1 for 2,6-dimethyl-1,4-benzoquinone (pH 7.0) [Anusevicius 2002]; 769 s-1 for 1,4-benzoquinone (pH 7.0) [Anusevicius 2002]; 2331 s-1 for 2,5-diaziridinyl-1,4-benzoquinone (pH 7.0) [Anusevicius 2002]; 0.5 s-1 for 1,8-dihydroxy-9,10-anthraquinone (pH 7.0, 25°C) [Nemeikaite-Ceniene 2003]; 40 s-1 for 2,5-bis(ethylamine)-3,6-diaziridinyl-1,4-benzoquinone (pH 7.0, 25°C) [Nemeikaite-Ceniene 2003]; 52 s-1 for 9,10-phenanthrene quinone (pH 7.0, 25°C) [Nemeikaite-Ceniene 2003]; 71 s-1 for 5,8-Dihydroxy-1,4-naphthoquinone (pH 7.0, 25°C) [Nemeikaite-Ceniene 2003]; 111 s-1 for 2,5-dimethyl-3,6-diaziridinyl-1,4-benzoquinone (pH 7.0, 25°C) [Nemeikaite-Ceniene 2003]; 232 s-1 for 2-Hydroxy-1,4-naphthoquinone (pH 7.0, 25°C) [Nemeikaite-Ceniene 2003]; 242 s-1 for 5-hydroxy-1,4-naphthoquinone (pH 7.0, 25°C) [Nemeikaite-Ceniene 2003]; 287 s-1 for 2-methyl-1,4-benzoquinone (pH 7.0, 25°C) [Nemeikaite-Ceniene 2003]; 380 s-1 for 2-methyl-1,4-naphthoquinone (pH 7.0, 25°C) [Nemeikaite-Ceniene 2003]; 431 s-1 for 1,4-Naphthoquinone (pH 7.0, 25°C) [Nemeikaite-Ceniene 2003]; 500 s-1 for 2-methyl-5-hydroxy-1,4-naphthoquinone (pH 7.0, 25°C) [Nemeikaite-Ceniene 2003]; 500 s-1 for 2,5-dimethyl-1,4-naphthoquinone (pH 7.0, 25°C) [Nemeikaite-Ceniene 2003]; 1000 s-1 for tetramethyl-1,4-benzoquinone (pH 7.0, 25°C) [Nemeikaite-Ceniene 2003]; 1540 s-1 for 2-methyl-5-aziridinyl-1,4-benzoquinone (pH 7.0, 25°C) [Nemeikaite-Ceniene 2003]
kcat in Rattus norvegicus: 1550 s-1 for 2,5-diaziridinyl-1,4-benzoquinone (pH 7.0, 25°C) [Nemeikaite-Ceniene 2003]; 2000 s-1 for 2,5-diaziridinyl-3-(hydroxymethyl)-6-methyl-1,4-benzoquinone (pH 7.0, 25°C) [Nemeikaite-Ceniene 2003]; 0.11 s-1 for menadione (at pH 7.0 and 27°C) [Nivinskas 2007]; 1.8 s-1 for chromate(VI) (at pH 7.0 and 27°C) [Nivinskas 2007]
Specific activity in Rattus norvegicus: 710 µmol/min/mg (cytosol) [Sharkis 1989]; 830 µmol/min/mg (microsomes) [Sharkis 1989]; 371 µmol/min/mg [Rase 1976]; 505 µmol/min/mg (isoform III, towards menadione) [Segura-Aguilar 1992]; 634 µmol/min/mg (isoform IV, towards menadione) [Segura-Aguilar 1992]; 1129 µmol/min/mg (isoform VII, towards menadione) [Segura-Aguilar 1992]; 1186 µmol/min/mg (isoform V, towards menadione) [Segura-Aguilar 1992]; 2228 µmol/min/mg (isoform II, towards menadione) [Segura-Aguilar 1992]; 2459 µmol/min/mg (isoform VIb, towards menadione) [Segura-Aguilar 1992]; 5860 µmol/min/mg (isoform VIa, towards menadione) [Segura-Aguilar 1992]; 2220 µmol/min/mg [Prochaska 1988]; 1212 µmol/min/mg (dichloroindophenol) [Lind 1990]; 2452 µmol/min/mg (2-methyl-1,4-naphthoquinone) [Lind 1990]; 0.039 µmol/min/mg (activity in liver microsomes, reduction of menadione, cofactor NADPH) [Jaiswal 2000]; 0.041 µmol/min/mg (activity in liver cytosol, reduction of menadione, cofactor NADH) [Jaiswal 2000]; 0.051 µmol/min/mg (activity in liver cytosol, reduction of menadione, cofactor NADPH) [Jaiswal 2000]; 0.121 µmol/min/mg (activity in liver cytosol, reduction of 2,6-dichlorophenolindophenol, cofactor NADPH) [Jaiswal 2000]; 0.128 µmol/min/mg (activity in liver cytosol, reduction of 2,6-dichlorophenolindophenol, cofactor NADH) [Jaiswal 2000]; 0.153 µmol/min/mg (activity in liver microsomes, reduction of menadione, cofactor NADH) [Jaiswal 2000]; 0.157 µmol/min/mg (activity in liver microsomes, reduction of 2,6-dichlorophenolindophenol, cofactor NADPH) [Jaiswal 2000]; 0.63 µmol/min/mg (activity in liver microsomes, reduction of 2,6-dichlorophenolindophenol, cofactor NADH) [Jaiswal 2000]; 0.00022 µmol/min/mg (48 h after after oral administration of vitamin E) [Casalino 2007]; 0.00023 µmol/min/mg (control, 24 h) [Casalino 2007]; 0.00024 µmol/min/mg (24 h after after oral administration of vitamin E) [Casalino 2007]; 0.00024 µmol/min/mg (48 h after oral administration of manganese) [Casalino 2007]; 0.00024 µmol/min/mg (control, 24 h) [Casalino 2007]; 0.00025 µmol/min/mg (48 h after oral administration of cadmium and vitamin E) [Casalino 2007]; 0.00026 µmol/min/mg (48 h after after oral administration of cadmium) [Casalino 2007]; 0.00055 µmol/min/mg (24 h after oral administration of manganese) [Casalino 2007]; 0.00056 µmol/min/mg (24 h after oral administration of cadmium and vitamin E) [Casalino 2007]; 0.00059 µmol/min/mg (24 h after after oral administration of cadmium) [Casalino 2007]
Specific activity in Rattus norvegicus: 0.05 µmol/min/mg (in lung of control rats) [Stiborova 2008]; 0.06 µmol/min/mg (in lung of rats treated with 0.4 or 4 mg/kg of 3-nitrobenzanthrone) [Stiborova 2008]; 0.09 µmol/min/mg (in kidney of control rats and in lung of rats treated with 40 mg/kg of 3-nitrobenzanthrone) [Stiborova 2008]; 0.15 µmol/min/mg (in kidney of rats treated with 0.4 or 4 mg/kg of 3-nitrobenzanthrone) [Stiborova 2008]; 0.23 µmol/min/mg (in kidney of rats treated with 40 mg/kg of 3-nitrobenzanthrone) [Stiborova 2008]
Function in Rattus norvegicus: physiological function (in addition to protection of b-cells from toxic concentrations of the redox cycling quinone menadione, NQO1 also regulates the basal level of reduced-to-oxidized nucleotides) [Gray 2016]
Expression in Rattus norvegicus: up-regulated (Sudan I induces NQO1 expression in rat liver, kidney, and lung, real-time polymerase chain reaction expression analysis) [Stiborova” 2013]; basal expression of NQO1 and NADPH cytochrome P450 oxidoreductase is comparable in isolated islets and liver [Gray 2016]; up-regulated (NQO1, but not NADPH cytochrome P450 oxidoreductase , is strongly induced in pancreatic beta-cells exposed to menadione) [Gray 2016]
Localisation in Rattus norvegicus: cytosol [Sharkis 1989, Segura-Aguilar 1992, Lind 1990, Wallin 1979, Stiborova 2003, Casalino 2007, Augustine 2008, Stiborova 2008, Bianchet 2008, Stiborova” 2013]; microsome [Sharkis 1989, Lind 1990, Jaiswal 2000, Stiborova” 2013]; mitochondrion [Lind 1990]
Source tissue in Rattus norvegicus: Walker carcinoma 256 cell [Skelly 1989]; liver [Sharkis 1989, Märki 1960, Rase 1976, Segura-Aguilar 1992, Deng 1991, Prochaska 1988, Fasco 1982, Lind 1990, Wallin 1979, Jaiswal 2000, Anusevicius 2002, Nemeikaite-Ceniene 2003, Stiborova 2003, Miseviciene 2006, Casalino 2007, Nivinskas 2007, Stiborova” 2013]; heart [Märki 1960, Lind 1990]; kidney [Märki 1960, Lind 1990, Stiborova 2003, Stiborova 2008, Stiborova” 2013]; lung [Märki 1960, Lind 1990, Stiborova 2008, Stiborova” 2013]; brain [Lind 1990]; mammary gland [Lind 1990]; skeletal muscle [Lind 1990]; small intestine [Lind 1990, Munday 2008]; RCSN-3 cell [Fuentes 2007]; substantia nigra [Fuentes 2007, Diaz-Veliz 2008]; liver (in the Sprague Dawley strain, gender dimorphic expression of Nqo1 with female mRNA, protein, and activity levels being significantly higher than in males. Minimal differences in Nqo1 mRNA, protein, and activity levels between August Copenhagen x Irish males and females) [Augustine 2008]; duodenum [Munday 2008]; forestomach [Munday 2008]; ileum [Munday 2008]; jejunum [Munday 2008]; urinary bladder [Munday 2008]; PC-12 cell [Lim 2008]; pancreas [Gray 2016]; pancreatic islet [Gray 2016]
Post-translational modification in Rattus norvegicus: glycoprotein (all 6 isoforms are glycoproteins) [Segura-Aguilar 1992]; no glycoprotein [Wallin 1979, Chen 1994]
Subunits in Rattus norvegicus: dimer (2 * 32000, cytosolic and microsomal enzyme, SDS-PAGE) [Sharkis 1989]; dimer (2 * 27000, SDS-PAGE) [Rase 1976]; dimer [Prochaska 1988, Wallin 1979]; tetramer (2 * 18000 + 2 * 8000-9000, SDS-PAGE) [Wallin 1979]; dimer (2 * 30835, electrospray mass spectrometry) [Chen 1994]; homodimer [Bianchet 2008]
Molecular weight in Rattus norvegicus: 32000 Da (2 * 32000, cytosolic and microsomal enzyme, SDS-PAGE) [Sharkis 1989]; 61000 Da (cytosolic and microsomal enzyme, gel filtration) [Sharkis 1989]; 27000 Da (2 * 27000, SDS-PAGE) [Rase 1976]; 55000 Da (gel filtration) [Rase 1976]; 18000 Da (2 * 18000 + 2 * 8000-9000, SDS-PAGE) [Wallin 1979]; 30835 Da (2 * 30835, electrospray mass spectrometry) [Chen 1994]; 32000 Da (Western blot analysis) [Augustine 2008]
pH optimum in Rattus norvegicus: 8-9 [Wallin 1979]
pH range in Rattus norvegicus: 6-10.2 (inactive above or below) [Wallin 1979]
Temperature optimum in Rattus norvegicus: 25 °C (assay at) [Sharkis 1989]
Stability in Rattus norvegicus: sucrose, 0.25 M, essential for stabilization during storage at -20°C and purification [Lind 1990]
Storage in Rattus norvegicus: -20°C, 0.25 M sucrose, several months [Lind 1990]
Crystal structure in Rattus norvegicus: 1.6 M ammonium sulfate, 150 mM imidazole, pH 7.0, small needles [Prochaska 1988]; hanging drop method, crystals from a solution of 10 mg/ml enzyme, 1.45 M ammonium sulfate, 0.5% polyethylene glycol 8000, 30 mM Cibacron blue and 150 mM imidazole, pH 7.0, complex with NADP+ or duroquinone, 2.1 A resolution, structure and substrate binding mechanism [Li 1995]; QR1 in complex with NADP+ or QR1 in complex with duroquinone [Bianchet 2008]
Cloning in Rattus norvegicus: expression in Escherichia coli [Chen 1994]
Purification in Rattus norvegicus: affinity chromatography on Cibacron blue F3GA [Sharkis 1989, Prochaska 1988, Li 1995]; affinity chromatography on dicoumarol-Sepharose 4B [Rase 1976]; partial, isoforms [Segura-Aguilar 1992]; recombinant enzyme [Chen 1995a]; microsomal enzyme, partial [Jaiswal 2000]; by affinity chromatography [Fuentes 2007]

References:
[Skelly 1989] Skelly, J.V.; Suter, D.A.; Knox, R.J.; Garman, E.; Stuart, D.I.; Sanderson, M.R.; Roberts, J.J.; Neidle, S. Preliminary crystallographic data for NAD(P)H quinone reductase isolated from the Walker 256 rat carcinoma cell line (1989), J. Mol. Biol., 205, 623-624.
[Sharkis 1989] Sharkis, D.H.; Swenson, R.P. Purification by cibacron blue F3GA dye affinity chromatography and comparison of NAD(P)H:quinone reductase (E.C.1.6.99.2) from rat liver cytosol and microsomes (1989), Biochem. Biophys. Res. Commun., 161, 434-441.
[Märki 1960] Märki, F.; Martius, C. Vitamin K-Reduktase, Darstellung und eigenschaften (1960), Biochem. Z., 333, 111-135.
[Rase 1976] Rase, B.; Bartfai, T.; Ernster, L. Purification of DT-diaphorase by affinity chromatography. Occurrence of two subunits and nonlinear Dixon and Scatchard plots of the inhibition by anticoagulants (1976), Arch. Biochem. Biophys., 172, 380-386.
[Prestera 1992] Prestera, T.; Prochaska, H.J.; Talalay, P. Inhibition of NAD(P)H:(quinone-acceptor) oxidoreductase by cibacron blue and related anthraquinone dyes: a structure-activity study (1992), Biochemistry, 31, 824-833.
[Segura-Aguilar 1992] Segura-Aguilar, J.; Kaiser, R.; Lind, C. Separation and characterization of isoforms of DT-diaphorase from rat liver cytosol (1992), Biochim. Biophys. Acta, 1120, 33-42.
[Deng 1991] Deng, P.S.K.; Zhao, S.H.; Iyanagi, T.; Chen, S. Photodependent inhibition of rat liver NAD(P)H:quinone acceptor oxidoreductase by (A)-2-azido-NAD+ and (A)-8-azido-NAD (1991), Biochemistry, 30, 6942-6948.
[Prochaska 1988] Prochaska, H.J. Purification and crystallization of rat liver NAD(P)H:(quinone-acceptor) oxidoreductase by cibacron blue affinity chromatography: identification of a new and potent inhibitor (1988), Arch. Biochem. Biophys., 267, 529-538.
[Fasco 1982] Fasco, M.J.; Principe, L.M. Vitamin K1 hydroquinone formation catalyzed by DT-diaphorase (1982), Biochem. Biophys. Res. Commun., 104, 187-192.
[Lind 1990] Lind, C.; Cadenas, E.; Hochstein, P.; Ernster, L. DT-diaphorase: purification, properties, and function (1990), Methods Enzymol., 186, 287-301.
[Wallin 1979] Wallin, R. Some molecular properties of NAD(P)H dehydrogenase from rat liver (1979), Biochem. J., 181, 127-135.
[Chen 1994] Chen, S.; Clarke, P.E.; Martino, P.A.; Deng, P.S.K.; Yeh, C.H.; Lee, T.D.; Prochaska, H.J.; Talalay, P. Mouse liver NAD(P)H:quinone acceptor oxidoreductase: protein sequence analysis by tandem mass spectrometry, cDNA cloning, expression in Escherichia coli, and enzyme activity analysis (1994), Protein Sci., 3, 1296-1304.
[Li 1995] Li, R.; Bianchet, M.A.; Talalay, P.; Amzel, L.M. The three-dimensional structure of NAD(P)H:quinone reductase, a flavoprotein involved in cancer chemoprotection and chemotherapy: mechanism of the two-electron reduction (1995), Proc. Natl. Acad. Sci. USA, 92, 8846-8850.
[Chen 1995a] Chen, S.; Knox, R.; Lewis, A.D.; Friedlos, F.; Workman, P.; Deng, P.S.K.; Fung, M.; Ebenstein, D.; Wu, K.; Tsai, T.M. Catalytic properties of NAD(P)H:quinone acceptor oxidoreductase: study involving mouse, rat, human, and mouse-rat chimeric enzymes (1995), Mol. Pharmacol., 47, 934-939.
[Chen 1995b] Chen, S.; Deng, P.S.K.; Swiderek, K.; Li, M.; Chan, S.I. Interaction of flavones and their bromoacetyl derivatives with NAD(P)H:quinone acceptor oxidoreductase (1995), Mol. Pharmacol., 47, 419-424.
[Jaiswal 2000] Jaiswal, A.K. Characterization and partial purification of microsomal NAD(P)H:quinone oxidoreductases (2000), Arch. Biochem. Biophys., 375, 62-68.
[Anusevicius 2002] Anusevicius, Z.; Sarlauskas, J.; Cenas, N. Two-electron reduction of quinones by rat liver NAD(P)H:quinone oxidoreductase: quantitative structure-activity relationships (2002), Arch. Biochem. Biophys., 404, 254-262.
[Nemeikaite-Ceniene 2003] Nemeikaite-Ceniene, A.; Sarlauskas, J.; Anusevicius, Z.; Nivinskas, H.; Cenas, N. Cytotoxicity of RH1 and related aziridinylbenzoquinones: involvement of activation by NAD(P)H:quinone oxidoreductase (NQO1) and oxidative stress (2003), Arch. Biochem. Biophys., 416, 110-118.
[Stiborova 2003] Stiborova, M.; Frei, E.; Sopko, B.; Sopkova, K.; Markova, V.; Lankova, M.; Kumstyrova, T.; Wiessler, M.; Schmeiser, H.H. Human cytosolic enzymes involved in the metabolic activation of carcinogenic aristolochic acid: evidence for reductive activation by human NAD(P)H:quinone oxidoreductase (2003), Carcinogenesis, 24, 1695-1703.
[Gustafson 2003] Gustafson, D.L.; Siegel, D.; Rastatter, J.C.; Merz, A.L.; Parpal, J.C.; Kepa, J.K.; Ross, D.; Long, M.E. Kinetics of NAD(P)H:quinone oxidoreductase I (NQO1) inhibition by mitomycin C in vitro and in vivo (2003), J. Pharmacol. Exp. Ther., 305, 1079-1086.
[Miseviciene 2006] Miseviciene, L.; Anusevicius, Z.; Sarlauskas, J.; Cenas, N. Reduction of nitroaromatic compounds by NAD(P)H:quinone oxidoreductase (NQO1): the role of electron-accepting potency and structural parameters in the substrate specificity (2006), Acta Biochim. Pol., 53, 569-576.
[Casalino 2007] Casalino, E.; Calzaretti, G.; Landriscina, M.; Sblano, C.; Fabiano, A.; Landriscina, C. The Nrf2 transcription factor contributes to the induction of alpha-class GST isoenzymes in liver of acute cadmium or manganese intoxicated rats: comparison with the toxic effect on NAD(P)H:quinone reductase (2007), Toxicology, 237, 24-34.
[Fuentes 2007] Fuentes, P.; Paris, I.; Nassif, M.; Caviedes, P.; Segura-Aguilar, J. Inhibition of VMAT-2 and DT-diaphorase induce cell death in a substantia nigra-derived cell line--an experimental cell model for dopamine toxicity studies (2007), Chem. Res. Toxicol., 20, 776-783.
[Diaz-Veliz 2008] Diaz-Veliz, G.; Paris, I.; Mora, S.; Raisman-Vozari, R.; Segura-Aguilar, J. Copper neurotoxicity in rat substantia nigra and striatum is dependent on DT-diaphorase inhibition (2008), Chem. Res. Toxicol., 21, 1180-1185.
[Augustine 2008] Augustine, L.M.; Fisher, C.D.; Lickteig, A.J.; Aleksunes, L.M.; Slitt, A.L.; Cherrington, N.J. Gender divergent expression of Nqo1 in Sprague Dawley and August Copenhagen x Irish rats (2008), J. Biochem. Mol. Toxicol., 22, 93-100.
[Colucci 2008] Colucci, M.A.; Moody, C.J.; Couch, G.D. Natural and synthetic quinones and their reduction by the quinone reductase enzyme NQO1: from synthetic organic chemistry to compounds with anticancer potential (2008), Org. Biomol. Chem., 6, 637-656.
[Munday 2008] Munday, R.; Zhang, Y.; Munday, C.M.; Bapardekar, M.V.; Paonessa, J.D. Structure-activity relationships and organ specificity in the induction of GST and NQO1 by alkyl-aryl isothiocyanates (2008), Pharm. Res., 25, 2164-2170.
[Lim 2008] Lim, J.H.; Kim, K.M.; Kim, S.W.; Hwang, O.; Choi, H.J. Bromocriptine activates NQO1 via Nrf2-PI3K/Akt signaling: novel cytoprotective mechanism against oxidative damage (2008), Pharmacol. Res., 57, 325-331.
[Stiborova 2008] Stiborova, M.; Dracinska, H.; Mizerovska, J.; Frei, E.; Schmeiser, H.H.; Hudecek, J.; Hodek, P.; Phillips, D.H.; Arlt, V.M. The environmental pollutant and carcinogen 3-nitrobenzanthrone induces cytochrome P450 1A1 and NAD(P)H:quinone oxidoreductase in rat lung and kidney, thereby enhancing its own genotoxicity (2008), Toxicology, 247, 11-22.
[Bianchet 2008] Bianchet, M.A.; Erdemli, S.B.; Amzel, L.M. Structure, function, and mechanism of cytosolic quinone reductases (2008), Vitam. Horm., 78, 63-84.
[Nivinskas 2007] Nivinskas, H.; Nemeikaite-Ceniene, A.; Maroziene, A.; Normantiene, T.; Cenas, N. Prooxidant cytotoxicity of chromate in mammalian cells: the opposite roles of DT-diaphorase and glutathione reductase (2007), Z. Naturforsch. C, 61, 889-895.
[Bafana 2008] Bafana, A.; Chakrabarti, T. Lateral gene transfer in phylogeny of azoreductase enzyme (2008), Comput. Biol. Chem., 32, 191-197.
[Stiborova” 2013] Stiborova”, M.; Dracinska”, H.; Marti­nek, V.; Svaskova”, D.; Hodek, P.; Milichovsky, J.; Hejdukova”, Z.; Brotanek, J.; Schmeiser, H.; Frei, E. Induced expression of cytochrome P450 1A and NAD(P)H:quinone oxidoreductase determined at mRNA, protein, and enzyme activity levels in rats exposed to the carcinogenic azo dye 1-phenylazo-2-naphthol (Sudan I) (2013), Chem. Res. Toxicol., 26, 290-299.
[Gray 2016] Gray, J.P.; Karandrea, S.; Burgos, D.Z.; Jaiswal, A.A.; Heart, E.A. NAD(P)H-dependent quinone oxidoreductase 1 (NQO1) and cytochrome P450 oxidoreductase (CYP450OR) differentially regulate menadione-mediated alterations in redox status, survival and metabolism in pancreatic beta-cells (2016), Toxicol. Lett., 262, 1-11 .